Drug: Pyrimethamine (JAN/USP/INN)
KEGG drug D00488
Also called: Daraprim (TN)

Properties
Formula: C12H13ClN4
Exact mass: 248.0829
Mol weight: 248.71

Efficacy
Antimalarial

Diseases
Toxoplasmosis
Malaria

Targets
dihydrofolate reductase

Pathways of the targets
Pyrimidine metabolism (ko00240)
One carbon pool by folate (ko00670)
Folate biosynthesis (ko00790)

Class
Antiparasitic
DG01932  Antifolate, antiprotozoal

Classification
Anatomical Therapeutic Chemical (ATC) classification > P ANTIPARASITIC PRODUCTS, INSECTICIDES AND REPELLENTS > P01 ANTIPROTOZOALS > P01B ANTIMALARIALS > P01BD Diaminopyrimidines > P01BD01 Pyrimethamine
USP drug classification > Antiparasitics > Antiprotozoals > Pyrimethamine
Drug groups > Antiparasitic > DG01932  Antifolate, antiprotozoal
Antimicrobials > Antiparasitics > Antmalarials > Diaminopyrimidine

Comment
Diaminopyrimidine derivative
Same as: C07391
ATC code: P01BD01
Product: D00488<US>

Cross-references
CAS: 58-14-0
PubChem: 7847554
PDB-CCD: CP6[PDBj]
LigandBox: D00488
NIKKAJI: J4.589F
